XYL transport in Acinetobacter baumannii ATCC 19606 = CIP 70.34 = JCM 6841
Subsystem of Curated model of A. baumannii ATCC 19606 (BioModels MODEL2406250008), a genome-scale metabolic model of Acinetobacter baumannii ATCC 19606 = CIP 70.34 = JCM 6841. It holds 2 reactions and 2 genes.

reaction | equation | compartment | EC | gene rule | PMID
R975: D-Xylose:proton symporter | External D-Xylose [extracellular] + External H+ [extracellular] => D-Xylose [cytoplasm] + H+ [cytoplasm] | several | - | PROKKA_03237 or PROKKA_02793 | -
R976: D-Ribose:proton symporter | External D-Ribose [extracellular] + External H+ [extracellular] => D-Ribose [cytoplasm] + H+ [cytoplasm] | several | - | PROKKA_03237 or PROKKA_02793 | -